Organism: not recorded
EC: 2.6.1.1

Reactions catalysed
L-Phenylalanine + Oxoglutaric acid <=> Phenylpyruvic acid + L-Glutamic acid
L-Tyrosine + Oxoglutaric acid <=> 4-Hydroxyphenylpyruvic acid + L-Glutamic acid
L-Aspartic acid + Oxoglutaric acid => Oxalacetic acid + L-Glutamic acid

Enzyme or complex: Aspartate aminotransferase (got2b, UniProt Q7ZWF5)